ARHGAP31
Type: protein
Organism: Homo sapiens
Identifier: Q2M1Z3
Protein name: Rho GTPase-activating protein 31

Curated causal relations that act on it:
ERK1/2 (protein family: MAPK3, MAPK1) up-regulates the activity of ARHGAP31 by phosphorylation at Thr789 (PPAPPPPtPLEESTP).
  Evidence (PMID 16024771; Chlorocebus aethiops, COS-7 cell): CdGAP interacts with and is phosphorylated by ERK-1 and RSK-1 in vitro. A putative DEF (docking for ERK FXFP) domain located in the proline-rich region of CdGAP is required for efficient binding and phosphorylation by ERK1/2. We identify Thr776 as an in vivo target site of ERK1/2 and as an important regulatory site of CdGAP activity. Together, these data suggest that CdGAP is a novel substrate of ERK1/2 and mediates cross talk between the Ras/mitogen-activated protein kinase pathway and regulation of Rac1 activity.

GSK3A (Glycogen synthase kinase-3 alpha) up-regulates the activity of ARHGAP31 by phosphorylation at Thr789 (PPAPPPPtPLEESTP).
  Evidence (PMID 17158447; Mus musculus, NIH-3T3 cell): We show that GSK-3alpha and -beta interact with CdGAP in mammalian cells. We also demonstrate that GSK-3 phosphorylates CdGAP both in vitro and in vivo on Thr-776, which we have previously shown to be an ERK 1/2 phosphorylation site involved in CdGAP regulation.

GSK3B (Glycogen synthase kinase-3 beta) up-regulates the activity of ARHGAP31 by phosphorylation at Thr789 (PPAPPPPtPLEESTP).
  Evidence (PMID 17158447; Mus musculus, NIH-3T3 cell): We show that GSK-3alpha and -beta interact with CdGAP in mammalian cells. We also demonstrate that GSK-3 phosphorylates CdGAP both in vitro and in vivo on Thr-776, which we have previously shown to be an ERK 1/2 phosphorylation site involved in CdGAP regulation.